Unity of opposites: Strategic interplay between bacterial effectors to regulate cellular homeostasis
The unity of opposites: Strategic interplay between bacterial effectors to regulate cellular homeostasis. Shalini Iyer, et al. J Biol Chem. 2021 Dec;297(6):101340. PMC8605245, F9

Coordinated regulation of different host cellular pathways by Legionella pneumophila effectors. Upon bacterial infection, Ub-modulating effectors of the pathogen interfere with the vesicular trafficking between the ER and the Golgi to establish the Legionella-containing vacuole (LCV). SidE proteins PR-ubiquitinate several host proteins, including Rab33, SdeD removes this modification from the substrates, and SidJ negatively regulates the activity of the SidE proteins. The bacterial DUBs act to reduce ubiquitination on the LCV. SidE proteins can also serve to remove Ub from the LCV. Soon after infection, the bacteria target the ER-associated GTPase, Rab1. SidM recruits Rab1 to the LCV and activates it. PTMs such as AMPylation (by SidM) and phosphocholination (by AnkX) lock Rab1 in its active conformation (Rab1GTP). At later stages of infection, SidD and Lem3 remove these modifications from Rab1, allowing it to be inactivated by LepB. Rab1GDP is then removed from the LCV by GDIs. Legionella infection also affects the host immune response. Ubiquitination of Ube2N by MavC interferes with Lys63-linked polyubiquitination, dampening the NF-κB signaling pathway. MvcA and lpg2149 counteract the ubiquitinating activity of MavC at later stages of infection.
